Conceptual model of general lifestyle factors, salient CHD pathogenetic pathways and CHD hallmarks
The mechanism by which moderate alcohol consumption influences coronary heart disease. Marc J Mathews, et al. Nutr J. 2015;14:33. PMC4389579, F1

Conceptual model of general lifestyle factors, salient CHD pathogenetic pathways and CHD hallmarks. From “How do high glycemic load diets influence coronary heart disease?” by Mathews MJ, Liebenberg L, Mathews EH. Nutr Metab. 2015:12:6 []. The affective pathway of pharmacotherapeutics, blue boxes, is shown in Figure 1, and salient serological biomarkers are indicated by the icon. The blunted blue arrows denote antagonise or inhibit and pointed blue arrows denote up-regulate or facilitate. HDL denotes high-density lipoprotein; LDL, low-density lipoprotein; oxLDL, oxidised LDL; FFA, free fatty acids; TMAO, an oxidation product of trimethylamine (TMA); NLRP3, Inflammasome responsible for activation of inflammatory processes as well as epithelial cell regeneration and microflora; Hs, homocysteine; IGF-1, insulin-like growth factor-1; TNF-α, tumour necrosis factor-α; IL, interleukin; NO, nitric oxide; NO-NSAIDs, combinational NO-non-steroidal anti-inflammatory drug; SSRI, serotonin reuptake inhibitors; ROS, reactive oxygen species; NFκβ, nuclear factor-κβ; SMC, smooth muscle cell; HbA1c, glycated haemoglobin A1c; P. gingivalis, Porphyromonas gingivalis; vWF, von Willebrand factor; PDGF, platelet-derived growth factor; MIF, macrophage migration inhibitory factor; SCD-40, recombinant human sCD40 ligand; MPO, myeloperoxidase; MMP, matrix metalloproteinase; VCAM, vascular cell adhesion molecule; ICAM, intracellular adhesion molecule; CRP, C-reactive protein; PAI, plasminogen activator inhibitor; TF, tissue factor, MCP, monocyte chemoattractant protein; BDNF, brain-derived neurotrophic factor; PI3K, phosphatidylinositol 3-kinase; MAPK, mitogen-activated protein (MAP) kinase; RANKL, receptor activator of nuclear factor kappa-beta ligand; OPG, osteoprotegerin; GCF, gingival crevicular fluid; D-dimer, fibrin degradation product D; BNP, B-type natriuretic peptide; ACE, angiotensin-converting-enzyme; COX, cyclooxygenase; β-blocker, beta-adrenergic antagonists.

Text mining of the figure suggests these Homo sapiens genes: TH, AN, NES, NLRP3, MIF, TF, VCAM1, ACE, MT-CO1, IGF1, MPO
